MNXR95161: Aspartate aminotransferase, cysteate forming

Reaction: 2-oxoglutarate (MNXM1368744) + L-cysteate (MNXM713) = 3-sulfopyruvate (MNXM594) + L-glutamate (MNXM741173)
Mass and charge balanced.
EC numbers: 2.6.1.1 (aspartate transaminase)

The same reaction in each source database:
- BiGG AATC (Aspartate aminotransferase, cysteate forming): 3-Sulfopyruvate + L-Glutamate = 2-Oxoglutarate + L-Cysteate
- BiGG LCYSTAT (L-Cysteate:2-oxoglutarate aminotransferase): L-Glutamate + 3-Sulfopyruvate = 2-Oxoglutarate + L-Cysteate
- BiGG LCYSTATm (Aspartate aminotransferase, cysteate forming, mitochondria): L-Glutamate + 3-Sulfopyruvate = 2-Oxoglutarate + L-Cysteate
- KEGG R02433 (L-cysteate:2-oxoglutarate aminotransferase): L-Cysteate + 2-Oxoglutarate <=> 3-Sulfopyruvate + L-Glutamate
- MetaCyc RXN-11737: L-cysteate + 2-oxoglutarate <=> 3-sulfopyruvate + L-glutamate
- ModelSEED rxn01757 (L-cysteate:2-oxoglutarate aminotransferase; L-Cysteate:2-oxoglutarate aminotransferase; R02433): 2-Oxoglutarate + L-Cysteate = L-Glutamate + 3-Sulfopyruvate
- ModelSEED rxn28201 (RXN-11737.d; L-Cysteate:2-oxoglutarate aminotransferase; L-cysteate:2-oxoglutarate aminotransferase): 2-Oxoglutarate + L-Cysteate = L-Glutamate + 3-Sulfopyruvate
- ModelSEED rxn28202 (RXN-11737.m; L-Cysteate:2-oxoglutarate aminotransferase; L-cysteate:2-oxoglutarate aminotransferase): 2-Oxoglutarate + L-Cysteate = L-Glutamate + 3-Sulfopyruvate
- ModelSEED rxn33740 (L-Cysteate:2-oxoglutarate aminotransferase; L-cysteate:2-oxoglutarate aminotransferase; rxn712_x): 2-Oxoglutarate + L-Cysteate = L-Glutamate + 3-Sulfopyruvate
- VMH LCYSTAT: L-cysteate(1-) + 2-Oxoglutarate => L-glutamate + 3-sulfonatopyruvate(2-)
- VMH LCYSTATm: 2-Oxoglutarate + L-cysteate(1-) => L-glutamate + 3-sulfonatopyruvate(2-)
